Metabolic pathway map is involved in 38 different metabolites
Trade-Off Between Enzymatic Antioxidant Defense and Accumulation of Organic Metabolite Affects Salt Tolerance of White Clover Associated with Redox, Water, and Metabolic Homeostases. Min Zhou, et al. Plants (Basel). 2025 Jan;14(2). PMC11768267, F8

A metabolic pathway map is involved in 38 different metabolites. Different colors indicate significant difference between specific two treatments (KL+S vs. KL+C, Trp004+S vs. Trp004+C, Trp004+C vs. KL+C, or Trp004+S vs. KL+S). Red, green, or grey represent a significant increase, a significant decrease, or no change, respectively

Text mining of the figure suggests these Homo sapiens genes: RPS6KB2, KLC1, ARSA, APEX1, SOD1, SOD2, SOD3
